Relations of Homo sapiens RAB1B in Comparative Toxicogenomics Database, through Pathway Commons

RAB1B is affected by 17beta-estradiol [PMID 20823114]; 5-azacytidine [PMID 20823114]; Bisphenol B [PMID 34186270]; L-methionine [PMID 17116298]; Rosiglitazone [PMID 17639046]; arsenite(3-) [PMID 23487506]; benzo[a]pyrene [PMID 20106945]; bisphenol A [PMID 34186270]; bucladesine [PMID 20823114]; caffeine [PMID 35688186]; cobalt dichloride [PMID 19376846]; copper(II) oxide [PMID 25470785]; cyclosporin A [PMID 20106945]; diuron [PMID 35967413]; doxorubicin [PMID 29803840]; folic acid [PMID 21867686]; homocysteine [PMID 17116298]; ivermectin [PMID 32959892]; medroxyprogesterone acetate [PMID 20823114]; methylarsonous acid [PMID 23487506]; perfluorooctanoic acid [PMID 26879310]; quercetin [PMID 21632981]; ribonucleotide; silicon dioxide [PMID 34973136]; sodium arsenite [PMID 34032870].
RAB1B is affected by sunitinib [PMID 31533062]; temozolomide [PMID 31758290]; valproic acid [PMID 29154799].